A KEGG ortholog group

[Pathways]
  Cytokine-cytokine receptor interaction (map04060)
  TGF-beta signaling pathway (map04350)
  Hippo signaling pathway (map04390)

[Diseases]
  Grebe dysplasia (H00466)
  Fibular hypoplasia and complex brachydactyly (H00467)
  Brachydactyly (H00482)
  Angel shaped phalangoepiphyseal dysplasia (H00483)
  Multiple synostosis syndrome (H00484)
  Proximal symphalangism (H00851)
  Acromesomelic dysplasia (H02543)

[Functional classification]
  KEGG Orthology (KO) > Brite Hierarchies > Protein families: signaling and cellular processes > Cytokines and neuropeptides
  Cytokines and neuropeptides > Cytokines > Transforming growth factors (RSTK binding)

Name of this ortholog: growth differentiation factor 5
KEGG ortholog K04664
Symbol: GDF5

[Genes in model organisms]
  Homo sapiens (human): GDF7, GDF6, GDF5
  Mus musculus (house mouse): Gdf5
  Rattus norvegicus (rat): Gdf5
  Danio rerio (zebrafish): gdf5

[References]
  Degenkolbe E et al. A GDF5 point mutation strikes twice--causing BDA1 and SYNS2. PLoS Genet 9:e1003846 (2013) doi:10.1371/journal.pgen.1003846
